Organism: Escherichia coli O127:H6 (strain E2348/69 / EPEC)

Member: Lipopolysaccharide core heptose(II)-phosphate phosphatase, gene ais (E2348C_2396), UniProt B7UFR4, EC 3.1.3.-
  Location: Periplasm
  Function: Catalyzes the dephosphorylation of heptose(II) of the outer membrane lipopolysaccharide core.
  Evidence for the pathway: by sequence model

Pathway: lipopolysaccharide metabolism (bacterial outer membrane biogenesis) in Escherichia coli O127:H6 (strain E2348/69 / EPEC).
